EVC2 (Ellis van Creveld syndrome 2)
Signalling relations curated in SPIKE. Organism: Homo sapiens.

Upstream: CREB1 activates (+) EVC2 by transcription regulation. CREB1 TF target genes [Sherman 2010, PMID 20864035]
Interacts with: SMAD9 (Y2H) [PMID 15231748]